DUS2: pathway-derived functional interactions
Reactome functional interaction network. Organism: Homo sapiens.

- DUS2 inhibits (-) and is acted on by [activation, inhibition] ILF3, PRKRA.
- DUS2 is acted on by [activation, same complex, shared input] EIF2AK2.
- DUS2 is functionally linked, without direction, to [same complex] EPRS1.
- DUS2 is functionally linked, without direction, to [same reaction] ADAR, CENPS, CENPX, DNAJC3, FAAP100, FAAP20, FAAP24, FANCA, FANCB, FANCC, FANCE, FANCF, FANCG, FANCL, FANCM, HSPA1B, HSPA8, NCK1, NPM1, SPHK1, STAT1, STAT3, TARBP2.